Integrated model of trait-associated gene modules in F
A chromosome-level genome assembly for Ficus carica provides genetic insights into flowerless fig fruit development, psoralen biosynthesis, and drought tolerance. Shixiong Ren, et al. Plant Commun. 2025 Oct 13;6(10). PMC12545818, F7

Integrated model of trait-associated gene modules in F. carica.The central illustration shows an F. carica tree, with the surrounding annulus divided into four colored quadrants that summarize key gene modules underlying major biological traits. Syconium formation (blue): upregulation of class A/E MADS-box genes (AP1, FUL, AP2, and SEP1/AGL6) and class B/C/D genes (AP3, AG, STK, and PI) orchestrates development of the enclosed inflorescence. Anthocyanin biosynthesis (purple): co-induction of the structural genes FcANS and FcCHS drives the sarcocarp transition from green to red. Psoralen biosynthesis (green): elevated expression of the root-specific gene FcMS correlates with increased psoralen accumulation. Drought responsiveness (yellow): stress triggers a regulatory cascade involving FcJA2, FcPP2C5, and FcP5CS (proline biosynthesis), thereby activating drought-response pathways. Red arrows indicate transcript upregulation or metabolite accumulation associated with each trait module
